MNXR174992: ATP phosphohydrolase (lipopolysaccharide-exporting)

Reaction: octyl 2-acetamido-2-deoxy-alpha-D-glucopyranoside [side 1] + H(+) [side 2] + ADP [side 2] + phosphate [side 2] = octyl 2-acetamido-2-deoxy-alpha-D-glucopyranoside [side 2] + ATP [side 2] + H2O [side 2]
Mass and charge balanced. Transport between compartments.
Compounds:
- octyl 2-acetamido-2-deoxy-alpha-D-glucopyranoside (MNXM1107589; metacycM:CPD0-1052), C16H31NO6, charge 0, SMILES CCCCCCCCO[C@H]1O[C@H](CO)[C@@H](O)[C@H](O)[C@H]1NC(C)=O
- H(+) (MNXM1; mnx:PROTON), H, charge 1, SMILES [H+]
- ADP (MNXM40333; chebi:456216), C10H12N5O10P2, charge -3, SMILES NC1=NC=NC2=C1N=CN2[C@@H]1O[C@H](COP(=O)([O-])OP(=O)([O-])[O-])[C@@H](O)[C@H]1O
- phosphate (MNXM9; chebi:43474), HO4P, charge -2, SMILES [H]OP(=O)([O-])[O-]
- ATP (MNXM3; chebi:30616), C10H12N5O13P3, charge -4, SMILES NC1=NC=NC2=C1N=CN2[C@@H]1O[C@H](COP(=O)([O-])OP(=O)([O-])OP(=O)([O-])[O-])[C@@H](O)[C@H]1O
- H2O (WATER; mnx:WATER), H2O, charge 0, SMILES [H]O[H]
EC numbers: 3.6.3.39 (Transferred entry: 7.5.2.5)

The same reaction in each source database:
- ModelSEED rxn18686 (ATP phosphohydrolase (lipopolysaccharide-exporting); 3.6.3.39-RXN.cp.metaexp.CPD0-1052_CPD0-1052; lipopolysaccharide-transporting ATPase): H2O [inside] + ATP [inside] + GlcNAcp-alpha-octyl [inside] = ADP [inside] + Phosphate [inside] + H+ [inside] + GlcNAcp-alpha-octyl [outside]
